L-homocysteine biosynthesis in Rhizobium rhizogenes (strain K84 / ATCC BAA-868) (Agrobacterium radiobacter)

Class: Amino-acid biosynthesis

Sub-pathway: L-homocysteine from S-adenosyl-L-homocysteine
Step 1 of 1: Adenosylhomocysteinase, gene ahcY (Arad_0039), UniProt B9JG53, EC 3.13.2.1
  S-adenosyl-L-homocysteine + H2O = L-homocysteine + adenosine [RHEA:21708]
  Cofactors: NAD(+)
  Location: Cytoplasm
  Function: May play a key role in the regulation of the intracellular concentration of adenosylhomocysteine.
  Evidence for the pathway: by sequence model
